Human-GEM: Fatty acid oxidation (part 3 of 3)
Organism: Homo sapiens
419 reactions and 77 genes.

- eicosa-(2E,8Z,11Z,14Z,17Z)-pentaenoyl-CoA + H+ + NADPH => (8Z,11Z,14Z,17Z)-eicosatetraenoyl-CoA + NADP+ in the endoplasmic reticulum. very-long-chain enoyl-CoA reductase (eicosa-(2E,8Z,11Z,14Z,17Z)-pentaenoyl-CoA) (EC 1.3.1.93), encoded by TECR. PMID 10970790. MetaNetX MNXR103790.
- (8Z,11Z,14Z,17Z)-eicosatetraenoyl-CoA + H+ + malonyl-CoA => 3-oxo-docosa-10,13,16,19-all-cis-tetraenoyl-CoA + CO2 + CoA in the endoplasmic reticulum. ELOVL fatty acid elongase ((8Z,11Z,14Z,17Z)-eicosatetraenoyl-CoA) (EC 2.3.1.199), encoded by ELOVL5 or ELOVL1 or ELOVL6 or ELOVL2. PMID 10970790.
- 3-oxo-docosa-10,13,16,19-all-cis-tetraenoyl-CoA + H+ + NADPH <=> 3(S)-hydroxy-docosa-10,13,16,19-all-cis-tetraenoyl-CoA + NADP+ in the endoplasmic reticulum. very-long-chain 3-oxoacyl-CoA reductase (3-oxo-docosa-10,13,16,19-all-cis-tetraenoyl-CoA) (EC 1.1.1.330), encoded by HSD17B12. PMID 10970790.
- 3(S)-hydroxy-docosa-10,13,16,19-all-cis-tetraenoyl-CoA <=> H2O + trans,cis,cis,cis,cis-2,10,13,16,19-docosapentaenoyl-CoA in the endoplasmic reticulum. very-long-chain (3R)-3-hydroxyacyl-CoA dehydratase (3(S)-hydroxy-docosa-10,13,16,19-all-cis-tetraenoyl-CoA) (EC 4.2.1.134), encoded by HACD1 or HACD2 or HACD3 or HACD4. PMID 10970790. MetaNetX MNXR103823.
- H+ + NADPH + trans,cis,cis,cis,cis-2,10,13,16,19-docosapentaenoyl-CoA => 10,13,16,19-docosatetraenoyl-CoA + NADP+ in the endoplasmic reticulum. very-long-chain enoyl-CoA reductase (trans,cis,cis,cis,cis-2,10,13,16,19-docosapentaenoyl-CoA) (EC 1.3.1.93), encoded by TECR. PMID 10970790. MetaNetX MNXR103820.
- 10,13,16,19-docosatetraenoyl-CoA + H+ + malonyl-CoA => 3-oxo-tetracosa-12,15,18,21-all-cis-tetraenoyl-CoA + CO2 + CoA in the endoplasmic reticulum. ELOVL fatty acid elongase (10,13,16,19-docosatetraenoyl-CoA) (EC 2.3.1.199), encoded by ELOVL5 or ELOVL1 or ELOVL6 or ELOVL2. PMID 10970790.
- 3-oxo-tetracosa-12,15,18,21-all-cis-tetraenoyl-CoA + H+ + NADPH <=> 3(S)-hydroxy-tetracosa-12,15,18,21-all-cis-tetraenoyl-CoA + NADP+ in the endoplasmic reticulum. very-long-chain 3-oxoacyl-CoA reductase (3-oxo-tetracosa-12,15,18,21-all-cis-tetraenoyl-CoA) (EC 1.1.1.330), encoded by HSD17B12. PMID 10970790.
- 3(S)-hydroxy-tetracosa-12,15,18,21-all-cis-tetraenoyl-CoA <=> H2O + trans,cis,cis,cis,cis-2,12,15,18,21-tetracosapentaenoyl-CoA in the endoplasmic reticulum. very-long-chain (3R)-3-hydroxyacyl-CoA dehydratase (3(S)-hydroxy-tetracosa-12,15,18,21-all-cis-tetraenoyl-CoA) (EC 4.2.1.134), encoded by HACD1 or HACD2 or HACD3 or HACD4. PMID 10970790. MetaNetX MNXR103827.
- H+ + NADPH + trans,cis,cis,cis,cis-2,12,15,18,21-tetracosapentaenoyl-CoA => 12,15,18,21-tetracosatetraenoyl-CoA + NADP+ in the endoplasmic reticulum. very-long-chain enoyl-CoA reductase (trans,cis,cis,cis,cis-2,12,15,18,21-tetracosapentaenoyl-CoA) (EC 1.3.1.93), encoded by TECR. PMID 10970790. MetaNetX MNXR103824.
- (5Z,8Z,11Z,14Z,17Z)-eicosapentaenoyl-CoA + H+ + malonyl-CoA => 3-oxo-docosa-7,10,13,16,19-all-cis-pentaenoyl-CoA + CO2 + CoA in the endoplasmic reticulum. very-long-chain 3-oxoacyl-CoA synthase ((5Z,8Z,11Z,14Z,17Z)-eicosapentaenoyl-CoA) (EC 2.3.1.199), encoded by ELOVL5 or ELOVL1 or ELOVL6 or ELOVL2. PMID 10970790.
- 3-oxo-docosa-7,10,13,16,19-all-cis-pentaenoyl-CoA + H+ + NADPH <=> 3(S)-hydroxy-docosa-7,10,13,16,19-all-cis-pentaenoyl-CoA + NADP+ in the endoplasmic reticulum. very-long-chain 3-oxoacyl-CoA reductase (3-oxo-docosa-7,10,13,16,19-all-cis-pentaenoyl-CoA) (EC 1.1.1.330), encoded by HSD17B12. PMID 10970790.
- 3(S)-hydroxy-docosa-7,10,13,16,19-all-cis-pentaenoyl-CoA <=> 2-trans-7,10,13,16,19-all-cis-docosahexaenoyl-CoA + H2O in the endoplasmic reticulum. very-long-chain (3R)-3-hydroxyacyl-CoA dehydratase (3(S)-hydroxy-docosa-7,10,13,16,19-all-cis-pentaenoyl-CoA) (EC 4.2.1.134), encoded by HACD1 or HACD2 or HACD3 or HACD4. PMID 10970790.
- 2-trans-7,10,13,16,19-all-cis-docosahexaenoyl-CoA + H+ + NADPH => (7Z,10Z,13Z,16Z,19Z)-docosapentaenoyl-CoA + NADP+ in the endoplasmic reticulum. very-long-chain enoyl-CoA reductase (2-trans-7,10,13,16,19-all-cis-docosahexaenoyl-CoA) (EC 1.3.1.93), encoded by TECR. PMID 10970790.
- arachidonoyl-CoA + H+ + malonyl-CoA => 3-oxo-docosa-7,10,13,16-all-cis-tetraenoyl-CoA + CO2 + CoA in the endoplasmic reticulum. very-long-chain 3-oxoacyl-CoA synthase (arachidonoyl-CoA) (EC 2.3.1.199), encoded by ELOVL5 or ELOVL1 or ELOVL6 or ELOVL2. PMID 10970790.
- 3-oxo-docosa-7,10,13,16-all-cis-tetraenoyl-CoA + H+ + NADPH <=> 3(S)-hydroxy-docosa-7,10,13,16-all-cis-tetraenoyl-CoA + NADP+ in the endoplasmic reticulum. very-long-chain 3-oxoacyl-CoA reductase (3-oxo-docosa-7,10,13,16-all-cis-tetraenoyl-CoA) (EC 1.1.1.330), encoded by HSD17B12. PMID 10970790.
- 3(S)-hydroxy-docosa-7,10,13,16-all-cis-tetraenoyl-CoA <=> (2E,7Z,10Z,13Z,16Z)-docosapentaenoyl-CoA + H2O in the endoplasmic reticulum. very-long-chain (3R)-3-hydroxyacyl-CoA dehydratase (3(S)-hydroxy-docosa-7,10,13,16-all-cis-tetraenoyl-CoA) (EC 4.2.1.134), encoded by HACD1 or HACD2 or HACD3 or HACD4. PMID 10970790.
- H+ + linoleoyl-CoA + malonyl-CoA => 3-oxoeicosa-cis,cis-11,14-dienoyl-CoA + CO2 + CoA in the endoplasmic reticulum. ELOVL fatty acid elongase (linoleoyl-CoA) (EC 2.3.1.199), encoded by ELOVL5 or ELOVL1 or ELOVL6 or ELOVL2. PMID 10970790.
- 3-oxoeicosa-cis,cis-11,14-dienoyl-CoA + H+ + NADPH <=> (3S)-hydroxy-eicosa-cis,cis-11,14-dienoyl-CoA + NADP+ in the endoplasmic reticulum. very-long-chain 3-oxoacyl-CoA reductase (3-oxoeicosa-cis,cis-11,14-dienoyl-CoA) (EC 1.1.1.330), encoded by HSD17B12. PMID 10970790.
- (3S)-hydroxy-eicosa-cis,cis-11,14-dienoyl-CoA <=> H2O + trans,cis,cis-2,11,14-eicosatrienoyl-CoA in the endoplasmic reticulum. very-long-chain (3R)-3-hydroxyacyl-CoA dehydratase ((3S)-hydroxy-eicosa-cis,cis-11,14-dienoyl-CoA) (EC 4.2.1.134), encoded by HACD1 or HACD2 or HACD3 or HACD4. PMID 10970790.
- H+ + NADPH + trans,cis,cis-2,11,14-eicosatrienoyl-CoA => (11Z,14Z)-eicosadienoyl-CoA + NADP+ in the endoplasmic reticulum. very-long-chain enoyl-CoA reductase (trans,cis,cis-2,11,14-eicosatrienoyl-CoA) (EC 1.3.1.93), encoded by TECR. PMID 10970790.
- 3alpha,7alpha,12alpha-trihydroxy-5beta-cholest-24-enoyl-CoA + H2O <=> 24(R),25(R)-varanoyl-CoA in the peroxisome. enoyl-CoA hydratase (EC 4.2.1.17), encoded by HSD17B4. PMID 10709654.
- NAD+ + 24(R),25(R)-varanoyl-CoA <=> 3alpha,7alpha,12alpha-trihydroxy-5beta-24-oxocholestanoyl-CoA + H+ + NADH in the peroxisome. 3-hydroxyacyl-CoA dehydrogenase (EC 1.1.1.35), encoded by HSD17B4. PMID 10709654. MetaNetX MNXR103850.
- FAD + cis-6-dodecenoyl-CoA => FADH2 + trans,cis-lauro-2,6-dienoyl-CoA in the peroxisome. acyl-CoA oxidase (EC 1.3.3.6), encoded by ACOX3 or ACOX1 or ACOX2. PMID 11356164, 7775433.
- 4-cis-decenoyl-CoA + O2 => H2O2 + 2-trans-4-cis-decadienoyl-CoA in the mitochondria. acyl-CoA oxidase (EC 1.3.3.6), encoded by ACOX1. PMID 11356164, 7775433.
- H+ + NADPH + 2-trans-4-cis-decadienoyl-CoA => NADP+ + trans-3-decenoyl-CoA in the mitochondria. Reduction (C10:2->C10:1), Mitochondrial (EC 1.3.1.124), encoded by DECR1. PMID 7818482.
- tiglyl-CoA [mitochondria] <=> tiglyl-CoA [cytosol]. transport of 2-methylcrotonoyl-CoA into cytosol, encoded by DBI. PMID 20511713, 11859412, 16908521, 8001684. MetaNetX MNXR190424.
- (R)-3-hydroxybutanoyl-CoA [mitochondria] <=> (R)-3-hydroxybutanoyl-CoA [cytosol]. transport of (R)-3-hydroxybutanoyl-CoA into cytosol, encoded by DBI. PMID 20511713, 11859412, 16908521, 8001684. MetaNetX MNXR94892.
- decanoic acid [cytosol] <=> decanoic acid [endoplasmic reticulum]. Transport of Decanoate (N-C10:0) into the E.R. by Diffusion, no gene assigned. PMID 20086080, 16829065, 19801636, 10446294. MetaNetX MNXR97181.
- decanoic acid + H+ + NADPH + O2 => H2O + NADP+ + 10-hydroxydecanoic acid in the endoplasmic reticulum. Fatty Acid Omega Oxidation (Mc10->W-Ohmc10), Endoplasmatic Reticulum (EC 1.14.14.-), encoded by CYP4F2 and CYP4F3. PMID 8596483. MetaNetX MNXR99380.
- 10-hydroxydecanoic acid [endoplasmic reticulum] <=> 10-hydroxydecanoic acid [cytosol]. Transport of W-Hydroxydecanoic Acid by Diffusion, no gene assigned. PMID 10331655, 11478366. MetaNetX MNXR102185.
- H2O + 2 NAD+ + 10-hydroxydecanoic acid => 3 H+ + 2 NADH + sebacic acid in the cytosol. Fatty Acid Omega Oxidation (W-Ohmc10->Dc10), encoded by ALDH3A2 and ADH5. MetaNetX MNXR99381.
- ATP + CoA + sebacic acid => AMP + PPi + sebacoyl-CoA in the cytosol. Activation of Sebacic Acidd, no gene assigned. PMID 16103133. Rhea 40287; MetaNetX MNXR104305.
- sebacic acid [peroxisome] <=> sebacic acid [cytosol]. Transport of Sebacic Acid into Cytosol (Diffusion), encoded by PXMP2. PMID 20086080, 16829065, 19801636, 10446294, 19352492. MetaNetX MNXR104306. PXMP2 forms a non-selective pore in the peroxisomal membrane; Pxmp2-/- mice keep part of this permeability (PMID:19352492)
- ATP [cytosol] + cis-erucic acid [extracellular] + CoA [cytosol] => AMP [cytosol] + PPi [cytosol] + 13-docosenoyl-CoA [cytosol]. Absorption Or Uptake of 13-Docosenoic Acid into Cells, encoded by SLC27A5 or SLC27A6 or SLC27A1 or SLC27A2 or SLC27A3 or SLC27A4. PMID 16868315, 17901542, 16357361, 17495600.
- behenic acid [cytosol] <=> behenic acid [endoplasmic reticulum]. Transport of Docosanoic Acid by Diffusion, no gene assigned. PMID 10331655, 11478365. MetaNetX MNXR97682.
- behenic acid + 2 H+ + 3 NADPH + 3 O2 => 4 H2O + 3 NADP+ + docosanedioic acid in the endoplasmic reticulum. Fatty Acid Omega Oxidation by Hydroxylases (C22->C22Dc), Endoplasmatic Reticulum (EC 1.14.14.-), encoded by CYP4F2 and CYP4F3. PMID 15716582, 19783438. MetaNetX MNXR157397.
- docosanedioic acid [endoplasmic reticulum] <=> docosanedioic acid [cytosol]. Transport of Docosanedioic Acid by Diffusion, no gene assigned. PMID 10331655, 11478366. MetaNetX MNXR155973.
- docosanedioic acid [cytosol] <=> docosanedioic acid [extracellular]. Excretion of Docosanedioic Acid, no gene assigned. PMID 15716582. MetaNetX MNXR155973.
- behenic acid + H+ + NADPH + O2 => H2O + NADP+ + 22-hydroxydocosanoic acid in the endoplasmic reticulum. Fatty Acid Omega Oxidation (C22->W-Ohc22), Endoplasmatic Reticulum (EC 1.14.14.-), encoded by CYP4F2 and CYP4F3. PMID 15716582, 19783438. KEGG R09454; MetaNetX MNXR112877.
- 22-hydroxydocosanoic acid [endoplasmic reticulum] <=> 22-hydroxydocosanoic acid [cytosol]. Transport of W-Hydroxydocosanoic Acid by Diffusion, no gene assigned. PMID 10331655, 11478366. MetaNetX MNXR160177.
- H2O + 2 NAD+ + 22-hydroxydocosanoic acid => 3 H+ + 2 NADH + docosanedioic acid in the cytosol. Fatty Acid Omega Oxidation (W-Ohc22->C22Dc), encoded by ALDH3A2 and ADH5. PMID 15716582. MetaNetX MNXR157417.
- (2E)-decenoyl-CoA + CoA + H2O + NAD+ => acetyl-CoA + H+ + NADH + octanoyl-CoA in the peroxisome. Fatty Acid Beta Oxidation (C10:1->C8:0), Peroxisomal, encoded by (ACAA1 or SCP2) and (HSD17B4 or EHHADH). PMID 20558530. MetaNetX MNXR157316.
- H+ + NADPH + 2-trans-4-cis-decadienoyl-CoA => NADP+ + trans-3-decenoyl-CoA in the peroxisome. Fatty Acid Beta Oxidation (C10:2->C10:1), Peroxisomal (EC 1.3.1.124), encoded by DECR2. PMID 11514237.
- (2E)-dodecenoyl-CoA + CoA + H2O + NAD+ => acetyl-CoA + decanoyl-CoA + H+ + NADH in the peroxisome. Fatty Acid Beta Xoidation (C12:1->C10), Peroxisomal, encoded by (ACAA1 or SCP2) and (HSD17B4 or EHHADH). PMID 10709653, 11296696, 11330072, 16766224. MetaNetX MNXR157327.
- H+ + NADPH + O2 + palmitate => 16-hydroxyhexadecanoic acid + H2O + NADP+ in the endoplasmic reticulum. Fatty Acid Omega Oxidation (C16->W-Ohc16), Endoplasmatic Reticulum (EC 1.14.14.-), encoded by CYP4F2 and CYP4F3. PMID 4703570, 9827430, 15060085. MetaNetX MNXR99233.
- 16-hydroxyhexadecanoic acid [endoplasmic reticulum] <=> 16-hydroxyhexadecanoic acid [cytosol]. Transport of W-Hydroxypalmitic Acid by Diffusion, no gene assigned. PMID 10331655, 11478366. MetaNetX MNXR105220.
- 16-hydroxyhexadecanoic acid + H2O + 2 NAD+ => 3 H+ + 2 NADH + Hexadecanediocacid in the cytosol. Fatty Acid Omega Oxidation (W-Ohc16->C16Dc), encoded by ALDH3A2 and ADH5. PMID 15060085, 4062873. MetaNetX MNXR157416.
- Hexadecanediocacid [cytosol] <=> Hexadecanediocacid [endoplasmic reticulum]. Transport of Hexadecanedioc Acid by Diffusion, no gene assigned. PMID 10331655, 11478366. MetaNetX MNXR156818.
- ATP + CoA + Hexadecanediocacid => AMP + PPi + hexadecanedioyl-CoA in the endoplasmic reticulum. Fatty Acid Activation (C16Dc), Endoplasmatic Reticulum (EC 6.2.1.3), encoded by ACSL5. PMID 15060085, 4062873. Rhea 40295; MetaNetX MNXR190350.
- hexadecanedioyl-CoA [endoplasmic reticulum] <=> hexadecanedioyl-CoA [cytosol]. Transport of Hexadecanedioyl Coa, encoded by DBI. PMID 20511713, 11859412, 16908521, 8001684. MetaNetX MNXR158156.
- hexadecanedioyl-CoA [endoplasmic reticulum] => hexadecanedioyl-CoA [peroxisome]. Transport of Hexadecanedioyl Coa, encoded by DBI. PMID 20511713, 11859412, 16908521, 8001684. MetaNetX MNXR158156.
- CoA + FAD + H2O + NAD+ + hexadecanedioyl-CoA => acetyl-CoA + FADH2 + H+ + NADH + tetradecanedioyl-CoA in the peroxisome. Fatty Acid Beta Oxidation (C16Dc->C14Dc), Peroxisomal, encoded by ACOX1 and (HSD17B4 or EHHADH) and (ACAA1 or SCP2). PMID 15060085, 9827430.
- CoA + FAD + H2O + NAD+ + tetradecanedioyl-CoA => acetyl-CoA + FADH2 + H+ + NADH + dodecanedioyl-CoA in the peroxisome. Fatty Acid Beta Oxidation (C14Dc->C12Dc), Peroxisomal, encoded by ACOX1 and (HSD17B4 or EHHADH) and (ACAA1 or SCP2). PMID 15060085, 9827430, 12651823.
- H2O + dodecanedioyl-CoA => CoA + H+ + dodecanedioic acid in the peroxisome. Thioesterification of dodecanedioyl-CoA for Release into Cytosol (EC 3.1.2.-), encoded by ACOT8. PMID 15007068, 18538142, 16141203. Rhea 40595; MetaNetX MNXR190356.
- dodecanedioic acid [peroxisome] <=> dodecanedioic acid [cytosol]. Transport of dodecanedioic acid by Diffusion, encoded by PXMP2. PMID 20086080, 16829065, 19801636, 10446294, 19352492. MetaNetX MNXR154976. PXMP2 forms a non-selective pore in the peroxisomal membrane; Pxmp2-/- mice keep part of this permeability (PMID:19352492)
- ATP + CoA + dodecanedioic acid => AMP + PPi + dodecanedioyl-CoA in the cytosol. Activation of dodecanedioic acid, no gene assigned. PMID 16103133. Rhea 40239; MetaNetX MNXR190346.
- CoA + FAD + H2O + NAD+ + dodecanedioyl-CoA => acetyl-CoA + FADH2 + H+ + NADH + sebacoyl-CoA in the peroxisome. Fatty Acid Beta Oxidation (C12Dc->C10Dc), Peroxisomal, encoded by ACOX1 and (HSD17B4 or EHHADH) and (ACAA1 or SCP2). PMID 15060085, 9827430, 20543534.
- CoA + FAD + H2O + NAD+ + sebacoyl-CoA => acetyl-CoA + FADH2 + H+ + NADH + suberyl-CoA in the peroxisome. Fatty Acid Beta Oxidation (C10Dc->C8Dc), encoded by ACOX1 and (HSD17B4 or EHHADH) and (ACAA1 or SCP2). PMID 15060085, 9827430.
- CoA + FAD + H2O + NAD+ + suberyl-CoA => acetyl-CoA + FADH2 + H+ + NADH + adipoyl-CoA in the peroxisome. Fatty Acid Beta Oxidation (C8Dc->C6Dc), Peroxisomal, encoded by ACOX1 and (HSD17B4 or EHHADH) and (ACAA1 or SCP2). PMID 15060085, 9827430.
- L-carnitine + adipoyl-CoA <=> CoA + Adipoyl Carnitine in the peroxisome. Production of Adipoyl Carnitine (EC 2.3.1.137), encoded by CROT. PMID 15060085, 18264800, 20560540. MetaNetX MNXR95475.
- H2O + adipoyl-CoA => CoA + H+ + adipic acid in the peroxisome. Thioesterification of adipoyl-CoA for Release into Cytosol (EC 3.1.2.-), encoded by ACOT8. PMID 15007068, 18538142, 16141203. Rhea 40583; MetaNetX MNXR190603.
- adipic acid [peroxisome] <=> adipic acid [cytosol]. Transport into Cytosol (Diffusion), encoded by PXMP2. PMID 20086080, 16829065, 19801636, 10446294, 19352492. MetaNetX MNXR95474. PXMP2 forms a non-selective pore in the peroxisomal membrane; Pxmp2-/- mice keep part of this permeability (PMID:19352492)
- ATP + CoA + adipic acid => AMP + PPi + adipoyl-CoA in the cytosol. Activation of adipic acid for Formation of Adipoyl Carnitine, no gene assigned. PMID 16103133. KEGG R06944; MetaNetX MNXR190601.
- CoA + FAD + H2O + NAD+ + adipoyl-CoA => acetyl-CoA + FADH2 + H+ + NADH + succinyl-CoA in the peroxisome. Fatty Acid Beta Oxidation (C6Dc->C4Dc), Peroxisomal, encoded by (ACOX1 or ACOX3) and (EHHADH or HSD17B4) and (ACAA1 or SCP2). PMID 15060085, 9827430.
- L-carnitine + succinyl-CoA <=> CoA + Succinyl Carnitine in the peroxisome. Production of Succinyl Carnitine (EC 2.3.1.137), encoded by CROT. PMID 15060085, 18264800, 20560540. MetaNetX MNXR104616.
- H2O + succinyl-CoA => CoA + H+ + succinate in the peroxisome. thioesterification of succinyl-CoA for release into cytosol (EC 3.1.2.-), encoded by ACOT8 or ACOT4. PMID 15007068, 18538142, 16141203. Rhea 11517; KEGG R00407; MetaNetX MNXR188876.
- FAD + H2O + adipoyl-CoA => FADH2 + 3-hydroxy-adipoyl-CoA in the peroxisome. Formation of 3-Hydroxy-Adipoyl Coa (EC 1.3.3.6, 4.2.1.17), encoded by (EHHADH and ACOX1) or (ECH1 and ACOX1). PMID 2739576. https://www.springer.com/gp/book/9789400957800
- H2O + 3-hydroxy-adipoyl-CoA => CoA + H+ + 3-Hydroxy-Adipate in the peroxisome. Formation of 3-Hydroxy-Adipate, no gene assigned. PMID 2739576. https://www.springer.com/gp/book/9789400957800
- H2O + suberyl-CoA => CoA + H+ + suberic acid in the peroxisome. Thioesterification of suberyl-CoA for Release into Cytosol (EC 3.1.2.-), encoded by ACOT8. PMID 15007068, 18538142, 16141203. Rhea 40587; MetaNetX MNXR188828.
- suberic acid [peroxisome] <=> suberic acid [cytosol]. Transport of suberic acid into Cytosol (Diffusion), encoded by PXMP2. PMID 20086080, 16829065, 19801636, 10446294, 19352492. MetaNetX MNXR104609. PXMP2 forms a non-selective pore in the peroxisomal membrane; Pxmp2-/- mice keep part of this permeability (PMID:19352492)
- ATP + CoA + suberic acid => AMP + PPi + suberyl-CoA in the cytosol. Activation of suberic acid for Formation of Suberyl Carnitine, no gene assigned. PMID 16103133. Rhea 49600; MetaNetX MNXR188874.
- L-carnitine + suberyl-CoA <=> CoA + Suberyl Carnitine in the peroxisome. Production of Suberyl Carnitine (EC 2.3.1.137), encoded by CROT. PMID 15060085, 18264800, 20560540. MetaNetX MNXR96430.
- FAD + H2O + suberyl-CoA => FADH2 + 3-hydroxy-suberyl-CoA in the peroxisome. Formation of 3-hydroxy-suberyl-CoA (EC 1.3.3.6, 4.2.1.17), encoded by (ACOX1 or ACOX3) and (EHHADH or HSD17B4).
- H2O + 3-hydroxy-suberyl-CoA => CoA + H+ + 3-hydroxy-suberic acid in the peroxisome. Formation of 3-hydroxy-suberic acid, no gene assigned.
- L-carnitine + sebacoyl-CoA <=> CoA + Sebacoyl Carnitine in the peroxisome. Production of Sebacoyl Carnitine (EC 2.3.1.137), encoded by CROT. PMID 15060085, 18264800, 20560540. MetaNetX MNXR96375.
- H2O + sebacoyl-CoA => CoA + H+ + sebacic acid in the peroxisome. Thioesterification of Sebacoylcoa for Release into Cytosol (EC 3.1.2.-), encoded by ACOT8. PMID 15007068, 18538142, 16141203. Rhea 40591; MetaNetX MNXR104307.
- FAD + H2O + sebacoyl-CoA => FADH2 + 3-hydroxy-sebacoyl-CoA in the peroxisome. Formation of 3-Hydroxy-Sebacoyl Coa (EC 1.3.3.6, 4.2.1.17), encoded by (EHHADH and ACOX1) or (ECH1 and ACOX1). PMID 8295400, 14708889, 1444166.
- H2O + 3-hydroxy-sebacoyl-CoA => CoA + H+ + 3-hydroxy-sebacic acid in the peroxisome. Formation of 3-hydroxy-sebacic acid, no gene assigned. PMID 8295400, 14708889, 1444166. MetaNetX MNXR203985.
- L-carnitine + dodecanedioyl-CoA <=> CoA + Dodecanedioyl Carnitine in the peroxisome. Production of Dodecanedioyl Carnitine (EC 2.3.1.137), encoded by CROT. PMID 15060085, 18264800, 20560540.
- CoA + FAD + H2O + heptadecanoyl-CoA + NAD+ => acetyl-CoA + FADH2 + H+ + NADH + pentadecanoyl-CoA in the mitochondria. Fatty Acid Beta Oxidation (C17->C15), Mitochondrial, encoded by ACADVL and HADHA and HADHB. PMID 18391478. MetaNetX MNXR99311.
- 6 CoA + 6 FAD + 6 H2O + 6 NAD+ + pentadecanoyl-CoA => 6 acetyl-CoA + 6 FADH2 + 6 H+ + 6 NADH + propanoyl-CoA in the mitochondria. Beta Oxidation of Long Chain Fatty Acid (Odd Chain) (EC 1.3.8.7), encoded by ACADM or ACADS. PMID 2565344. MetaNetX MNXR99291.
- CoA + FAD + H2O + NAD+ + pentadecanoyl-CoA => acetyl-CoA + FADH2 + H+ + NADH + tridecanoyl-CoA in the mitochondria. Fatty Acid Beta Oxidation (C15->C13), Mitochondrial, encoded by ACADVL and HADHA and HADHB. PMID 18391478.
- CoA + FAD + H2O + NAD+ + tridecanoyl-CoA => acetyl-CoA + FADH2 + H+ + NADH + undecanoyl-CoA in the mitochondria. Fatty Acid Beta Oxidation (C13->C11), Mitochondrial, encoded by ACADVL and HADHA and HADHB. PMID 18391478. MetaNetX MNXR157335.
- CoA + FAD + H2O + NAD+ + undecanoyl-CoA => acetyl-CoA + FADH2 + H+ + NADH + nonanoyl-CoA in the mitochondria. Fatty Acid Beta Oxidation (C11->C9), Mitochondrial, encoded by ACADM and ECHS1 and HADH and ACAA2. PMID 18391478. MetaNetX MNXR157325.
- CoA + FAD + H2O + NAD+ + nonanoyl-CoA => acetyl-CoA + FADH2 + H+ + heptanoyl-CoA + NADH in the mitochondria. Fatty Acid Beta Oxidation (C9->C7), Mitochondrial, encoded by ACADM and ECHS1 and HADH and ACAA2. PMID 18391478. MetaNetX MNXR157415.
- CoA + FAD + H2O + heptanoyl-CoA + NAD+ => acetyl-CoA + FADH2 + H+ + NADH + pentanoyl-CoA in the mitochondria. Fatty Acid Beta Oxidation (C7->C5), Mitochondrial, encoded by ACADM and ECHS1 and HADH and ACAA2. PMID 18391478. MetaNetX MNXR157409.
- CoA + FAD + H2O + NAD+ + pentanoyl-CoA => acetyl-CoA + FADH2 + H+ + NADH + propanoyl-CoA in the mitochondria. Fatty Acid Beta Oxidation (C5->C3), Mitochondrial, encoded by ACADS and ECHS1 and HADH and ACAA2. PMID 10200137. MetaNetX MNXR157401.
- (4Z,7Z,10Z,13Z,16Z)-docosapentaenoyl-CoA + FAD => FADH2 + 2,4,7,10,13,16-docosahexenoyl-CoA in the mitochondria. Fatty Acid Beta Oxidation (C22:5->C22:6), Mitochondrial (EC 1.3.8.-), encoded by ACADVL. PMID 17374501. MetaNetX MNXR157388.
- H+ + NADPH + 2,4,7,10,13,16-docosahexenoyl-CoA => NADP+ + 3,7,10,13,16-docosapentenoyl-CoA in the mitochondria. Fatty Acid Beta Oxidation (C22:6->C22:5), Mitochondrial (EC 1.3.1.124), encoded by DECR1. PMID 7818482. MetaNetX MNXR157392.
- 3,7,10,13,16-docosapentenoyl-CoA => (2E,7Z,10Z,13Z,16Z)-docosapentaenoyl-CoA in the mitochondria. Isomerization (C22:5), Mitochondrial (EC 5.3.3.8), encoded by ECI1. PMID 15351645. MetaNetX MNXR157390.
- (2E,7Z,10Z,13Z,16Z)-docosapentaenoyl-CoA + CoA + H2O + NAD+ => acetyl-CoA + arachidonoyl-CoA + H+ + NADH in the mitochondria. Fatty Acid Beta Oxidation (C22:5->C20:4), Mitochondrial, encoded by HADHA and HADHB. PMID 20195903, 20490924, 17143551. MetaNetX MNXR157387.
- (4Z,7Z,10Z,13Z,16Z,19Z)-docosahexaenoyl-CoA + FAD => FADH2 + 2,4,7,10,13,16,19-docosaheptenoyl-CoA in the mitochondria. Fatty Acid Beta Oxidation (C22:6->C22:7), Mitochondrial (EC 1.3.8.-), encoded by ACADVL. PMID 17374501. MetaNetX MNXR204790.
- H+ + NADPH + 2,4,7,10,13,16,19-docosaheptenoyl-CoA => NADP+ + 3,7,10,13,16,19-docosahexenoyl-CoA in the mitochondria. Fatty Acid Beta Oxidation (C22:7->C22:6), Mitochondrial (EC 1.3.1.124), encoded by DECR1. PMID 7818482. MetaNetX MNXR204791.
- 3,7,10,13,16,19-docosahexenoyl-CoA => 2,7,10,13,16,19-docosahexenoyl-CoA in the mitochondria. Isomerization (C22:6), Mitochondrial (EC 5.3.3.8), encoded by ECI1. PMID 15351645. MetaNetX MNXR157394.
- CoA + H2O + NAD+ + 2,7,10,13,16,19-docosahexenoyl-CoA => (5Z,8Z,11Z,14Z,17Z)-eicosapentaenoyl-CoA + acetyl-CoA + H+ + NADH in the mitochondria. Fatty Acid Beta Oxidation (C22:6->C20:5), Mitochondrial, encoded by ACADVL and HADHA and HADHB. PMID 20195903, 20490924, 17143551. MetaNetX MNXR157391.
- (15Z)-tetracosenoyl-CoA + CoA + FAD + H2O + NAD+ => acetyl-CoA + FADH2 + H+ + NADH + 13-docosenoyl-CoA in the peroxisome. Fatty Acid Beta Oxidation (C24:1->C22:1), Peroxisomal, encoded by ACOX1 and HSD17B4 and (ACAA1 or SCP2). PMID 20626744.
- CoA + FAD + H2O + NAD+ + 13-docosenoyl-CoA => acetyl-CoA + FADH2 + H+ + NADH + 11-eicosenoyl-CoA in the peroxisome. Fatty Acid Beta Oxidation (C22:1->C20:1), Peroxisomal, encoded by ACOX1 and (HSD17B4 or EHHADH) and (ACAA1 or SCP2). PMID 20626744.
- CoA + FAD + H2O + NAD+ + 11-eicosenoyl-CoA => acetyl-CoA + FADH2 + H+ + NADH + 9-octadecenoyl-CoA in the peroxisome. Fatty Acid Beta Xoidation (C20:1->C18:1), Peroxisomal, encoded by ACOX1 and (HSD17B4 or EHHADH) and (ACAA1 or SCP2). PMID 20626744, 3821403.
- CoA + FAD + H2O + NAD+ + 9-octadecenoyl-CoA => 7-hexadecenoyl-CoA + acetyl-CoA + FADH2 + H+ + NADH in the peroxisome. Fatty Acid Beta Xoidation (C18:1->C16:1), Peroxisomal, encoded by ACOX1 and (HSD17B4 or EHHADH) and (ACAA1 or SCP2). PMID 10709653, 11296696, 11330072, 16766224, 3821403.
- 7-hexadecenoyl-CoA + CoA + FAD + H2O + NAD+ => 5-tetradecenoyl-CoA + acetyl-CoA + FADH2 + H+ + NADH in the peroxisome. Fatty Acid Beta Xoidation (C16:1->C14:1), Peroxisomal, encoded by ACOX1 and (HSD17B4 or EHHADH) and (ACAA1 or SCP2). PMID 10709653, 11296696, 11330072, 16766224.
- 5-tetradecenoyl-CoA + CoA + FAD + H2O + NAD+ => (3Z)-dodecenoyl-CoA + acetyl-CoA + FADH2 + H+ + NADH in the peroxisome. Fatty Acid Beta Xoidation (C14:1->C12:1), Peroxisomal, encoded by ACOX1 and (HSD17B4 or EHHADH) and (ACAA1 or SCP2). PMID 10709653, 11296696, 11330072, 16766224.
- 3-methylcrotonyl-CoA + H2O => 3-hydroxyisovaleryl-CoA in the mitochondria. Fatty Acid Beta Oxidation (C5->C5Oh), Mitochondrial (EC 4.2.1.-), encoded by AUH. PMID 8582058. Rhea 31081; KEGG R04137; MetaNetX MNXR190216.
- 3-hydroxyisovaleryl-CoA [mitochondria] <=> 3-hydroxyisovaleryl-CoA [cytosol]. Transport of 3-Hydroxyisovalerylcoa from Mitochondria into the Cytosol, encoded by DBI. PMID 20511713, 11859412, 16908521, 8001684. MetaNetX MNXR158232.
- CoA + FAD + H2O + NAD+ + 4,8-dimethylnonanoyl-CoA => acetyl-CoA + FADH2 + H+ + NADH + 2,6-dimethylheptanoyl-CoA in the mitochondria. Fatty Acid Beta Oxidation (C9Br->C7Br), Mitochondrial, encoded by ACADM. PMID 9469587, 9714723, 11591435. MetaNetX MNXR99272.
- (6Z,9Z)-octadecadienoyl-CoA + CoA + FAD + H2O + NAD+ => acetyl-CoA + FADH2 + H+ + NADH + trans7,10-hexadecadienoyl-CoA in the mitochondria. Fatty Acid Beta Oxidation Trans (C18:2->C16:2), Mitochondrial, encoded by ACADVL and HADHA and HADHB. PMID 20195903, 20490924, 17143551.
- FAD + H2O + trans7,10-hexadecadienoyl-CoA => FADH2 + 3-hydroxy trans7,10-hexadecadienoyl-CoA in the mitochondria. Fatty Acid Beta Oxidation (C16:2->C16:2Oh), Mitochondrial, encoded by ACADVL and HADHA. PMID 21281499.
- 3-hydroxy trans7,10-hexadecadienoyl-CoA [mitochondria] <=> 3-hydroxy trans7,10-hexadecadienoyl-CoA [cytosol]. transport of 3-hydroxy trans7,10-hexadecadienoyl-CoA (mitochondria to cytosol), encoded by DBI. PMID 20511713, 11859412, 16908521, 8001684. MetaNetX MNXR155000.
- CoA + FAD + H2O + NAD+ + trans7,10-hexadecadienoyl-CoA => acetyl-CoA + FADH2 + H+ + NADH + trans5,8tetradecadienoyl-CoA in the mitochondria. Fatty Acid Beta Oxidation Trans (C16:2->C14:2), Mitochondrial, encoded by ACADVL and HADHA and HADHB. PMID 20195903, 20490924, 17143551.
- FAD + H2O + trans5,8tetradecadienoyl-CoA => FADH2 + 3-hydroxy trans5,8tetradecadienoyl-CoA in the mitochondria. Fatty Acid Beta Oxidation (C14:2->C14:2Oh), Mitochondrial, encoded by ACADVL and HADHA. PMID 21281499. MetaNetX MNXR157341.
- 3-hydroxy trans5,8tetradecadienoyl-CoA [mitochondria] <=> 3-hydroxy trans5,8tetradecadienoyl-CoA [cytosol]. transport of 3-hydroxy trans5,8tetradecadienoyl-CoA (mitochondria to cytosol), encoded by DBI. PMID 20511713, 11859412, 16908521, 8001684. MetaNetX MNXR154983.
- CoA + FAD + H2O + NAD+ + trans5,8tetradecadienoyl-CoA => acetyl-CoA + FADH2 + H+ + NADH + trans3,6dodecadienoyl-CoA in the mitochondria. Fatty Acid Beta Oxidation Trans (C14:2->C12:2), Mitochondrial, encoded by ACADVL and HADHA and HADHB. PMID 20195903, 20490924, 17143551.
- trans3,6dodecadienoyl-CoA => trans2,6dodecadienoyl-CoA in the mitochondria. Isomerization Trans (C12:2), Mitochondrial (EC 5.3.3.8), encoded by ECI1. PMID 15351645.
- CoA + H2O + NAD+ + trans2,6dodecadienoyl-CoA => acetyl-CoA + H+ + NADH + trans4decenoyl-CoA in the mitochondria. Fatty Acid Beta Oxidation Trans (C12:2->C10:1), Mitochondrial, encoded by ECHS1 and HADH and ACAA2. PMID 20195903, 20490924, 17143551. MetaNetX MNXR157420.
- FAD + trans4decenoyl-CoA => FADH2 + (2E,4E)-decadienoyl-CoA in the mitochondria. Fatty Acid Beta Oxidation Trans (C10:1->C10:2), Mitochondrial (EC 1.3.8.7), encoded by ACADM. PMID 15337167.
- H+ + NADPH + (2E,4E)-decadienoyl-CoA => NADP+ + trans-3-decenoyl-CoA in the mitochondria. Fatty Acid Beta Oxidation Trans (C10:2->C10:1), Mitochondrial (EC 1.3.1.124), encoded by DECR1. PMID 7818482. MetaNetX MNXR204731.
- H2O + trans7,10-hexadecadienoyl-CoA => CoA + H+ + 7Z,10Z-hexadecadienoic acid in the mitochondria. Hydrolysis of Trans7, 10-Hexadecadienoylcoa to 7Z, 10Z-Hexadecadienoic Acid (EC 3.1.2.2), encoded by ACOT7 or ACOT8 or ACOT13 or ACOT2. PMID 11755680.
- glutaryl-CoA [mitochondria] <=> glutaryl-CoA [cytosol]. transport of glutaryl-CoA from mitochondria into cytosol, encoded by DBI. PMID 20511713, 11859412, 16908521, 8001684. MetaNetX MNXR157834.
- (S)-hydroxydecanoyl-CoA [mitochondria] <=> (S)-hydroxydecanoyl-CoA [cytosol]. transport of (S)-3-hydroxydecanoyl-CoA from mitochondria into the cytosol, encoded by DBI. PMID 20511713, 11859412, 16908521, 8001684. MetaNetX MNXR188221.
- isovaleryl-CoA [mitochondria] => isovaleryl-CoA [cytosol]. transport of isovaleryl-CoA from mitochondria into cytosol, encoded by DBI. PMID 20511713, 11859412, 16908521, 8001684. MetaNetX MNXR100894.
- ATP [cytosol] + cis-vaccenic acid [extracellular] + CoA [cytosol] => AMP [cytosol] + PPi [cytosol] + 11-octadecenoyl-CoA [cytosol]. Uptake of Vaccenic Acid, encoded by SLC27A5 or SLC27A6 or SLC27A1 or SLC27A2 or SLC27A3 or SLC27A4. PMID 16868315, 17901542, 16357361, 17495600. MetaNetX MNXR144145.
- ATP + CoA + succinate => AMP + PPi + succinyl-CoA in the cytosol. Activation of Succinate, no gene assigned. PMID 16103133. MetaNetX MNXR162795.
- H2O + tetradecadienoyl-CoA => CoA + H+ + (5Z,8Z)-tetradecadienoic acid in the cytosol. Hydrolysis of tetradecadienoyl-CoA to Cis-5, 8-Tetradecadienoic Acid (EC 3.1.2.2), no gene assigned.
- H2O + tetradecenoyl-CoA (N-C14:1) => (9E)-tetradecenoic acid + CoA + H+ in the cytosol. hydrolysis of fatty acyl-CoA (14:1) (EC 3.1.2.2), encoded by ACOT1.
- H2O + hexanoyl-CoA => CoA + H+ + hexanoic acid in the cytosol. Hexanoyl-CoA hydrolase (EC 3.1.2.2), encoded by ACOT12. PMID 8371066. Rhea 40115; MetaNetX MNXR190992. https://www.springer.com/gp/book/9789400957800
- H+ + hexanoic acid + NADPH + O2 => H2O + NADP+ + 5-hydroxyhexanoic acid in the cytosol. Formation of 5-Hydroxy-Hexanoate, no gene assigned. PMID 8371066. MetaNetX MNXR154071. https://www.springer.com/gp/book/9789400957800
- H+ + NADPH + O2 + octanoic acid => H2O + NADP+ + 7-Hydroxy-Octanoate in the cytosol. Formation of 7-Hydroxy-Octanoate, no gene assigned. PMID 8799296, 2094705. MetaNetX MNXR154139.
- butyryl-CoA + CO2 => H+ + ethylmalonyl-CoA in the cytosol. Formation of Ethylmalonyl Coa, no gene assigned. PMID 500826, 8283379, 22133302, 8725270. Rhea 32131; KEGG R09958; MetaNetX MNXR173886.
- H2O + ethylmalonyl-CoA => CoA + H+ + ethylmalonic acid in the cytosol. Formation of ethylmalonic acid, no gene assigned. PMID 500826, 8283379, 22133302, 8725270. MetaNetX MNXR156284.
- ethylmalonyl-CoA => methyl-succinyl-CoA in the cytosol. Formation of Methyl-Succinyl Coa (EC 1.1.1.27), no gene assigned. PMID 8799296, 2094705. MetaNetX MNXR190382.
- H2O + methyl-succinyl-CoA => CoA + H+ + Methyl-Succinate in the cytosol. Formation of Methyl-Succinate, no gene assigned. PMID 8799296, 2094705. MetaNetX MNXR159599.
- (2E)-heptadecenoyl-CoA + H2O => CoA + H+ + (2E)-heptadecenoic acid in the mitochondria. Hydrolysis of Heptadecenoyl Coa (EC 3.1.2.2), encoded by ACOT7 or ACOT8 or ACOT13 or ACOT2. PMID 11755680.
- H2O + trans,cis,cis-2,11,14-eicosatrienoyl-CoA => CoA + H+ + trans,cis,cis-2,11,14-eicosatrienoic acid in the cytosol. acyl-CoA thioesterase (trans,cis,cis-2,11,14-eicosatrienoyl-CoA) (EC 3.1.2.2), encoded by ACOT7 or ACOT13 or ACOT11 or ACOT1. PMID 11755680.